Pathway figure: Biosynthesis of NO, CO, and H2S
Paper: The role of gasotransmitters in Parkinson's disease: Interplay of nitric oxide, carbon monoxide, and hydrogen sulfide. Jennifer L. O'Connor, et al. Neurotherapeutics. 2025 Oct;22(6). PMC12664509, F1
Automatic matches of the figure's words to Homo sapiens gene names (unchecked): CA12, CAT, CBS, DAO

Caption: Biosynthesis of NO, CO, and H2S. NO is produced by four nitric oxide synthase (NOS) isoforms: neuronal, endothelial, and inducible (nNOS, eNOS, and iNOS) that catalyze the oxidation of l-arginine to l-citrulline. NO is also produced through reduction of nitrite/nitrate under low oxygen conditions. CO is produced through the degradation of heme by the enzyme heme oxygenase (HO), which exists in three isoforms. HO-1 is the inducible isoform, upregulated in response to various cellular stressors and associated with cytoprotective and antioxidant responses. HO-2 is constitutively expressed and is primarily involved in physiological functions such as neurotransmission and the regulation of vascular tone. HO-3, while also constitutive, has low enzymatic activity, and its precise physiological role remains unclear. CO can be generated through non-enzymatic pathways, including the reduction of cytochrome b5, autoxidation and enzymatic oxidation of phenols, photooxidation of organic compounds, and lipid peroxidation. The latter is often mediated by iron-ascorbate complexes acting on microsomal lipids and phospholipids, especially under conditions of oxidative stress. H2S is generated from oxidation of the substrates l-homocysteine, cystathionine, l-cysteine and 3-mercaptopyruvate through the enzymes cystathionine β-synthase (CBS) and cystathionine γ-lyase, (CSE) 3-mercaptopyruvate sulfurtransferase (3-MST), and, and d-amino acid oxidase (DAO). α-Ketobutyrate, lanthionine, l-serine and pyruvate are the secondary products formed. Alternatively, production of H2S occurs non-enzymatically or enzymatically from various storage forms of sulfur like thiosulfate, thiocysteine and sulfite
